Text mining of the figure suggests these Homo sapiens genes: SIGLEC14, NLRP3, TLR7, IL1B

Caption: Innate immunity in the initial phase of infection. The initial immune response to SARS-CoV-2 by innate immune cells, after its entry via the ACE-2 receptor on lung or gut epithelium, determines whether or not infection is swiftly controlled and minimally symptomatic. 1. SARS-CoV-2 virions are taken up by a tissue-based macrophage or circulating monocyte. 2. Within the cell, SARS-CoV-2 single-stranded RNA is recognised by the RNA-responsive intracellular sensors RIG-1 and TLR-7 and signalling pathways are activated. 3. Due to RIG-1 and TLR-7 activation, nuclear transcription of antiviral interferons and inflammatory mediators is stimulated. Antiviral interferons predominate in females and inflammatory cytokines in males after TLR7 signalling, contributing to more efficient viral clearance in females.4. Intracellular disturbance caused by whole SARS-CoV-2 virions cause activation of the NLRP3 inflammasome. This induces pyroptosis, an inflammatory programmed cell death pathway for infected cells which limits viral replication and release. In addition, pro-IL-1β and pro-IL-18 cytokines are produced, and cleaved to active IL-1β and IL-18 by Caspase-1. Such inflammasome activation is critical in an effective antiviral response. 5. NLRP3 activation is regulated by signals from cell surface Siglecs, if these are stimulated by Siglec ligands. An appropriately configured sialyl Tn or 3′SLacNac secreted glycoprotein would bind equally to Siglec-5 or Siglec-14 as their extracellular domain is almost identical. 6. In a homozygous Siglec-14 positive person such glycoprotein binding induces strong activation of the NLRP3 inflammasome, while in a Siglec-14 null person this induces strong inhibition. In a person who is heterozygous, a more modest activation response occurs. Thus, an infected person who is homozygous Siglec-14 positive is more likely to mount a successful early antiviral response than one who is Siglec-14 null, with heterozygotes making an intermediate response.
Paper: Common determinants of severe Covid-19 infection are explicable by SARS-CoV-2 secreted glycoprotein interaction with the CD33-related Siglecs, Siglec-3 and Siglec-5/14. Simon H. Murch. Med Hypotheses. 2020 Nov;144:110168-110168. PMC7413060, F1
Pathway figure: Innate immunity in the initial phase of infection
